EC 3.4.24.24: gelatinase A

Reaction catalysed:
- Cleavage of gelatin type I and collagen types IV, V, VII, X. Cleaves the collagen-like sequence Pro-Gln-Gly-|-Ile-Ala-Gly-Gln
Other names: 72-kDa gelatinase; matrix metalloproteinase 2; type IV collagenase
Comments:
- Belongs to peptidase family M10B.
Class: Hydrolases (EC 3.-.-.-) > Acting on peptide bonds (peptidases) (EC 3.4.-.-) > Metalloendopeptidases (EC 3.4.24.-)
Cofactors recorded on its proteins: Ca(2+) (6), Zn(2+) (6)

Swiss-Prot proteins (6 in 6 organisms):
- Bos taurus (Bovine): MMP2 (Q9GLE5)
- Gallus gallus (Chicken): MMP2 (Q90611)
- Homo sapiens (Human): MMP2 (P08253)
- Mus musculus (Mouse): Mmp2 (P33434)
- Oryctolagus cuniculus (Rabbit): MMP2 (P50757)
- Rattus norvegicus (Rat): Mmp2 (P33436)
